An enzyme

## Reaction
* (2R)-2-hydroxy-4-(methylsulfanyl)butanoate + NAD+ = 4-(methylsulfanyl)-2-oxobutanoate + NADH + H+

## Reactions in KEGG
* (2R)-2-Hydroxy-4-(methylsulfanyl)butanoate + NAD+ <=> 4-Methylthio-2-oxobutanoic acid + NADH + H+ (R12964)

## Substrates
* (2R)-2-hydroxy-4-(methylsulfanyl)butanoate; NAD+

## Products
* 4-(methylsulfanyl)-2-oxobutanoate; NADH; H+

Name of this enzyme: 4-methylthio 2-oxobutanoate reductase (NADH)
EC 1.1.1.428
Class: Oxidoreductases > Acting on the CH-OH group of donors > With NAD+ or NADP+ as acceptor
Systematic name: (2R)-2-hydroxy-4-(methylsulfanyl)butanoate:NAD+ 2-oxidoreductase
Also called: CTBP1 (gene name); C-terminal-binding protein 1; MTOB reductase; 4-methylthio 2-oxobutyrate reductase; 4-methylthio 2-oxobutyric acid reductase

## Comment
* The substrate of this enzyme is formed as an intermediate during L-methionine salvage from S-methyl-5'-thioadenosine, which is formed during the biosynthesis of polyamines. The human enzyme also functions as a transcriptional co-regulator that downregulates the expression of many tumor-suppressor genes, thus providing a link between gene repression and the methionine salvage pathway. A similar, but NADP-specific, enzyme is involved in dimethylsulfoniopropanoate biosynthesis in algae and phytoplankton.

## Orthologs
* C-terminal binding protein (CTBP, K04496): human CTBP1, CTBP2

## History
* EC 1.1.1.428 created 2022

## References
* Kumar V et al. Transcription corepressor CtBP is an NAD(+)-regulated dehydrogenase. Mol Cell 10:857-69 (2002) PMID:12419229
* Achouri Y et al. 2-Keto-4-methylthiobutyrate, an intermediate in the methionine salvage pathway, is a good substrate for CtBP1. Biochem Biophys Res Commun 352:903-6 (2007) PMID:17157814
* Hilbert BJ et al. Crystal structures of human CtBP in complex with substrate MTOB reveal active site features useful for inhibitor design. FEBS Lett 588:1743-8 (2014) PMID:24657618
* Korwar S et al. Design, synthesis, and biological evaluation of substrate-competitive inhibitors of C-terminal Binding Protein (CtBP). Bioorg Med Chem 24:2707-15 (2016) PMID:27156192
